Ligand: Iodide
Organism: Homo sapiens

Receptors in cell-cell communication lists:
- SLC5A8 (Sodium-coupled monocarboxylate transporter 1): listed by MEBOCOST; metabolite transporter